tRNA with a 3' CC end (cpd20340) in ModelSEED biochemistry

formula C28H38N6O24P3R2, charge -3

Synonyms: tRNA with a 3' CC

KEGG C19080

Formed in:
- CTP + tRNA with a 3' cytidine <=> PPi + tRNA with a 3' CC end (rxn16221, EC 2.7.7.72)
Consumed in:
- ATP + tRNA with a 3' CC end <=> PPi + tRNA with a 3' CCA end (rxn16223, EC 2.7.7.72)